LINC01844 (Homo sapiens): relations recorded in Comparative Toxicogenomics Database

LINC01844 is affected by BKM120 [PMID 36139627]; doxorubicin [PMID 29803840]; sotorasib [PMID 36139627]; trametinib [PMID 36139627].